mycodextranase
EC 3.2.1.61
Class: Hydrolases > Glycosylases > Glycosidases, i.e. enzymes that hydrolyse O- and S-glycosyl compounds
Systematic name: (1->3)-(1->4)-alpha-D-glucan 4-glucanohydrolase
Also called: 1,3-1,4-alpha-D-glucan 4-glucanohydrolase

Reaction
* Endohydrolysis of (1->4)-alpha-D-glucosidic linkages in alpha-D-glucans containing both (1->3)- and (1->4)-bonds

Comment
* Products are nigerose and 4-alpha-D-nigerosylglucose. No hydrolysis of alpha-D-glucans containing only 1,3- or 1,4-bonds.

History
* EC 3.2.1.61 created 1972

References
* Tung KK and Nordin JH. Structure of the tetrasaccharide produced by the hydrolysis of nigeran by the enzyme mycodextranase. Biochim Biophys Acta 158:154-6 (1968) PMID:5652425
